EC 2.3.1.9: acetyl-CoA C-acetyltransferase (BRENDA) (part 3 of 4)
Reaction: 2 acetyl-CoA = CoA + acetoacetyl-CoA

Ramos-Vera, W.H.; Weiss, M.; Strittmatter, E.; Kockelkorn, D.; Fuchs, G. Identification of missing genes and enzymes for autotrophic carbon fixation in crenarchaeota (2011), J. Bacteriol., 193, 1201-1211.
Organisms: Pyrobaculum neutrophilum, Pyrobaculum neutrophilum DSM 2338
Protein: Tneu_0249 (B1YB71) [Pyrobaculum neutrophilum, Pyrobaculum neutrophilum DSM 2338]
Natural substrates and products: CoA + acetoacetyl-CoA -> 2 acetyl-CoA (the enzyme is involved in autotrophic carbon fixation) [Pyrobaculum neutrophilum, Pyrobaculum neutrophilum DSM 2338]
Substrates and products: CoA + acetoacetyl-CoA -> 2 acetyl-CoA [Pyrobaculum neutrophilum, Pyrobaculum neutrophilum DSM 2338]
KM: 0.15 mM for acetoacetyl-CoA (pH 7.8, 85°C) [Pyrobaculum neutrophilum]
Specific activity: 55 µmol/min/mg (pH 7.2, 85°C) [Pyrobaculum neutrophilum]
Function: physiological function (the enzyme is involved in autotrophic carbon fixation) [Pyrobaculum neutrophilum]
Subunits: x * 42444, calculated from sequence [Pyrobaculum neutrophilum]
Molecular weight: 42444 Da (x * 42444, calculated from sequence) [Pyrobaculum neutrophilum]
Cloning: overexpressed as soluble N-terminal His10-tagged protein in Escherichia coli [Pyrobaculum neutrophilum]
Names used: beta-ketothiolase [Pyrobaculum neutrophilum]; Tneu_0249 (locus name) [Pyrobaculum neutrophilum]

Janardan, N.; Harijan, R.K.; Kiema, T.R.; Wierenga, R.K.; Murthy, M.R. Structural characterization of a mitochondrial 3-ketoacyl-CoA (T1)-like thiolase from Mycobacterium smegmatis (2015), Acta Crystallogr. Sect. D, 71, 2479-2493.
Organisms: Mycolicibacterium smegmatis
Natural substrates and products: 2 acetyl-CoA => CoA + acetoacetyl-CoA; no activity is observed with acetyl-CoA
Subunits: homotetramer (x-ray crystallography)
Crystal structure: microbatch method, using either 20% (w/v) PEG 3350, 0.15 M calcium chloride dehydrate, or 45% (w/v) PEG 200, 0.1 M MES monohydrate pH 6.0, 0.07 M calcium chloride dehydrate or 0.2 M sodium acetate trihydrate, 0.1 M sodium cacodylate trihydrate pH 6.5, 30% (w/v) PEG 8000, 5% (v/v) n-octyl-beta-D-glucoside
Cloning: expressed in Escherichia coli BL21(DE3) cells
Purification: Ni2+-NTA bead chromatography and Superose 6 gel filtration
Names used: 3-ketoacyl-CoA (T1)-like thiolase; MSM-13 thiolase

Kim, J.; Kim, K. Purification, crystallization and preliminary X-ray diffraction analysis of 3-ketoacyl-CoA thiolase A1887 from Ralstonia eutropha H16 (2015), Acta Crystallogr. Sect. F, 71, 758-762.
Organisms: Cupriavidus necator, Cupriavidus necator H16 / ATCC 23440 / NCIB 10442 / S-10-1
Protein: H16_A1887 (Q0KAI3) (gene H16_A1887; gene H16_A1887) [Cupriavidus necator, Cupriavidus necator H16 / ATCC 23440 / NCIB 10442 / S-10-1]
Natural substrates and products: 2 acetyl-CoA <=> CoA + acetoacetyl-CoA [Cupriavidus necator, Cupriavidus necator H16 / ATCC 23440 / NCIB 10442 / S-10-1]; CoA + acetoacetyl-CoA <=> 2 acetyl-CoA [Cupriavidus necator, Cupriavidus necator H16 / ATCC 23440 / NCIB 10442 / S-10-1]; the enzyme shows degradative thiolase activity by converting 3-ketoacyl-CoA to acyl-CoA [Cupriavidus necator, Cupriavidus necator H16 / ATCC 23440 / NCIB 10442 / S-10-1]
Metals and ions: Mg2+ (required) [Cupriavidus necator]
KM: 0.158 mM for acetoacetyl-CoA (pH 8.3, 30°C, recombinant enzyme) [Cupriavidus necator]
kcat: 5000000 s-1 for acetoacetyl-CoA (pH 8.3, 30°C, recombinant enzyme) [Cupriavidus necator]
kcat/KM: 31650 mM-1 s-1 for acetoacetyl-CoA (pH 8.3, 30°C, recombinant enzyme) [Cupriavidus necator]
Function: metabolism (the enzyme shows degradative thiolase activity catalyzing the fourth step of beta-oxidation degradative pathways by converting 3-ketoacyl-CoA to acyl-CoA) [Cupriavidus necator]
Subunits: homodimer (2 * 40000, recombinant His-tagged enzyme, SDS-PAGE) [Cupriavidus necator]
Molecular weight: 40000 Da (2 * 40000, recombinant His-tagged enzyme, SDS-PAGE) [Cupriavidus necator]; 80000 Da (recombinant His-tagged enzyme, gel filtration) [Cupriavidus necator]
pH optimum: 8.3 (assay at) [Cupriavidus necator]
Temperature optimum: 30 °C (assay at) [Cupriavidus necator]
Crystal structure: purified recombinant enzyme, sitting drop vapour diffusion method, mixing of 0.001 ml of 140 mg/ml protein in 40 mM Tris-HCl, pH 8.0, with 0.001 ml of reservoir solution containing 17% PEG 8000, 0.1 M HEPES pH 7.0, and equilibration against 0.5 ml of reservoir solution, 20°C, 7 days, X-ray diffraction structure determination and analysis at 1.4 A resolution [Cupriavidus necator]
Cloning: recombinant overexpression of His-tagged enzyme in Escherichia coli strain BL21(DE3) [Cupriavidus necator]
Purification: recombinant His-tagged enzyme from Escherichia coli strain BL21(DE3) to homogeneity by nickel affinity chromatography and gel filtration [Cupriavidus necator]
Names used: 3-ketoacyl-CoA thiolase [Cupriavidus necator]; A1887 [Cupriavidus necator]; ACAT [Cupriavidus necator]; acetoacetyl-CoA thiolase [Cupriavidus necator]; KACT [Cupriavidus necator]; type II thiolase [Cupriavidus necator]

Kim, J.; Kim, K.J. Crystal structure and biochemical properties of ReH16_A1887, the 3-ketoacyl-CoA thiolase from Ralstonia eutropha H16 (2015), Biochem. Biophys. Res. Commun., 459, 547-552.
Organisms: Cupriavidus necator, Cupriavidus necator H16 / ATCC 23440 / NCIB 10442 / S-10-1
Protein: H16_A1887 (Q0KAI3) (gene H16_A1887; gene H16_A1887) [Cupriavidus necator, Cupriavidus necator H16 / ATCC 23440 / NCIB 10442 / S-10-1]
Natural substrates and products: 2 acetyl-CoA <=> CoA + acetoacetyl-CoA [Cupriavidus necator, Cupriavidus necator H16 / ATCC 23440 / NCIB 10442 / S-10-1]; CoA + acetoacetyl-CoA <=> 2 acetyl-CoA [Cupriavidus necator, Cupriavidus necator H16 / ATCC 23440 / NCIB 10442 / S-10-1]; the enzyme shows degradative thiolase activity by converting 3-oxoacyl-CoA to acyl-CoA [Cupriavidus necator, Cupriavidus necator H16 / ATCC 23440 / NCIB 10442 / S-10-1]
Substrates and products: CoA + acetoacetyl-CoA <=> 2 acetyl-CoA (CoA binding mode, overview) [Cupriavidus necator, Cupriavidus necator H16 / ATCC 23440 / NCIB 10442 / S-10-1]
Function: metabolism (the enzyme shows degradative thiolase activity catalyzing the fourth step of beta-oxidation degradative pathways by converting 3-oxoacyl-CoA to acyl-CoA) [Cupriavidus necator]; the enzyme functions as a dimer, and the monomer comprises three subdomains I, II, and III. The structural comparison between the apoform and the CoA-bound form reveals that the enzyme undergoes a structural change in the lid-subdomain III upon the binding of the CoA substrate. The CoA molecule is stabilized by hydrogen bonding with positively charged residues Lys18, Arg210, and Arg217, and residues Thr213 and Gln151 aid its binding as well. At the enzyme's active site highly conserved residues, Cys91, His348, and Cys378, are located near the thiol-group of CoA, indicating that enzyme ReH16_A1887 might catalyze the thiolase reaction in a way similar to other thiolases. In the vicinity of the covalent nucleophile Cys91, a hydrophobic hole that might serve as a binding site for the acyl-group of 3-oxoacyl-CoA. Subdomains I and II harbor the active site residues: Cys91 in subdomain I, and His348 and Cys378 in subdomain II [Cupriavidus necator]
Variants: C378A (site-directed mutagenesis, almost inactive mutant) [Cupriavidus necator]; C91A (site-directed mutagenesis, almost inactive mutant) [Cupriavidus necator]; H348A (site-directed mutagenesis, almost inactive mutant) [Cupriavidus necator]; K18A (site-directed mutagenesis, the mutant shows over 80% reduced activity compared to the wild-type enzyme) [Cupriavidus necator]; K217A (site-directed mutagenesis, the mutant shows 60% reduced activity compared to the wild-type enzyme) [Cupriavidus necator]; Q151A (site-directed mutagenesis, the mutant shows 80% reduced activity compared to the wild-type enzyme) [Cupriavidus necator]; R210A (site-directed mutagenesis, the mutant shows 70% reduced activity compared to the wild-type enzyme) [Cupriavidus necator]
Subunits: homodimer (enzyme ReH16_A1887 exists as a dimer both in the crystal and in solution. The interaction between alpha3 and alpha5 from the other chain also mediates the dimerization through hydrophobic interactions with residues Glu30, Leu74, Val71, Ile192, Ser139, Met140, Arg143 and Tyr 144) [Cupriavidus necator]
Crystal structure: purified recombinant enzyme in apoform or with bound CoA, hanging drop vapor diffusion method, mixing 0.0012 ml of 25 mg/ml protein in 40 mM Tris-HCl, pH 8.0, with 0.0012 ml of reservoir solution containing 17% PEG 8000, 0.1 M HEPES pH 7.0, and equilibration against 0.5 ml of reservoir solution, 20-22°C, 7 days, X-ray diffraction structure determination and analysis at 1.4-1.5 A resolution, molecular replacement method using the structure of Mycobacterium tuberculosis thiolase MtFadA5, PDB ID 4UBU as a search model, structure modeling [Cupriavidus necator]
Cloning: recombinant overexpression of His-tagged enzyme in Escherichia coli strain BL21(DE3) [Cupriavidus necator]
Purification: recombinant His-tagged enzyme from Escherichia coli strain BL21(DE3) to about 95% purity by nickel affinity chromatography and gel filtration [Cupriavidus necator]
Names used: 3-ketoacyl-CoA thiolase [Cupriavidus necator]; A1887 [Cupriavidus necator]; ACAT [Cupriavidus necator]; acetoacetyl-CoA thiolase [Cupriavidus necator]; KACT [Cupriavidus necator]; type II thiolase [Cupriavidus necator]

Zhong, Z.; Norvienyeku, J.; Yu, J.; Chen, M.; Cai, R.; Hong, Y.; Chen, L.; Zhang, D.; Wang, B.; Zhou, J.; Lu, G.; Chen, X.; Wang, Z. Two different subcellular-localized Acetoacetyl-CoA acetyltransferases differentiate diverse functions in Magnaporthe oryzae (2015), Fungal Genet. Biol., 83, 58-67.
Organisms: Pyricularia oryzae, Pyricularia oryzae Ku80
Natural substrates and products: 2 acetyl-CoA -> CoA + acetoacetyl-CoA [Pyricularia oryzae, Pyricularia oryzae Ku80]
Function: malfunction (mutants with deletion of isoform Acat1 exhibit defect in virulence only, while mutants of isoform Acat2 are characterized by reduction in growth and virulence) [Pyricularia oryzae]; physiological function (the activity of isoform Acat1 promotes virulence in the rice blast fungus) [Pyricularia oryzae]
Localisation: cytoplasm [Pyricularia oryzae]; mitochondrion (isoform Acat1) [Pyricularia oryzae]; not detected in peroxisomes [Pyricularia oryzae]
Names used: ACAT1 (isoform) [Pyricularia oryzae]; ACAT2 (isoform) [Pyricularia oryzae]; acetoacetyl-CoA acetyltransferase [Pyricularia oryzae]; acetoacetyl-CoA thiolase [Pyricularia oryzae]; ERG10 [Pyricularia oryzae]

Kim, J.; Kim, K.J. Crystal structure and biochemical characterization of a 3-ketoacyl-CoA thiolase from Ralstoniaeutropha H16 (2016), Int. J. Biol. Macromol., 82, 425-431.
Organisms: Cupriavidus necator, Cupriavidus necator H16 / ATCC 23440 / NCIB 10442 / S-10-1
Protein: H16_B0759 (Q0K368) (gene H16_B0759; gene H16_B0759) [Cupriavidus necator, Cupriavidus necator H16 / ATCC 23440 / NCIB 10442 / S-10-1]
Natural substrates and products: CoA + acetoacetyl-CoA -> 2 acetyl-CoA [Cupriavidus necator, Cupriavidus necator H16 / ATCC 23440 / NCIB 10442 / S-10-1]; the enzyme shows degradative thiolase activity by converting 3-ketoacyl-CoA to acyl-CoA [Cupriavidus necator, Cupriavidus necator H16 / ATCC 23440 / NCIB 10442 / S-10-1]
Substrates and products: CoA + acetoacetyl-CoA -> 2 acetyl-CoA (CoA substrate binding structure, overview) [Cupriavidus necator, Cupriavidus necator H16 / ATCC 23440 / NCIB 10442 / S-10-1]; the bound CoA substrate is located within the deep cleft formed by subdomains I, II, and III. The thiol group of CoA is located in the vicinity of the catalytic site for the degradation reaction, whereas,the adenosine nucleotide moiety is exposed on the surface. Unlike enzyme ReH16_A1887, that shows substantial structural changeupon the binding of CoA, the CoA-bound form of enzyme ReH16_B0759 exhibits quite similar structure to the apoform of the protein except for residual movement of Arg220. Moreover, the CoA binding mode of enzyme ReH16_B0759 is quite different from that of enzyme ReH16_A1887 [Cupriavidus necator, Cupriavidus necator H16 / ATCC 23440 / NCIB 10442 / S-10-1]
KM: Michaelis-Menten kinetics [Cupriavidus necator]
Function: metabolism (the enzyme shows degradative thiolase activity catalyzing the fourth step of beta-oxidation degradative pathways by converting 3-ketoacyl-CoA to acyl-CoA) [Cupriavidus necator]; similar to other degradative thiolases, enzyme ReH16_B0759 functions as a dimer, and the monomer comprises three subdomains. Unlike enzyme ReH16_A1887, a substantial structural change is not observed upon the binding of the CoA substrate in enzyme ReH16_B0759. At the active site of the enzyme highly conserved residues Cys89, His347, and Cys377are located near the thiol-group of CoA [Cupriavidus necator]
Variants: C377A (site-directed mutagenesis, almost inactive mutant) [Cupriavidus necator]; C89A (site-directed mutagenesis, almost inactive mutant) [Cupriavidus necator]; F156A (site-directed mutagenesis, the mutant shows reduced activity compared to the wild-type enzyme) [Cupriavidus necator]; H347A (site-directed mutagenesis, almost inactive mutant) [Cupriavidus necator]; K17A (site-directed mutagenesis, the mutant shows 60% reduced activity compared to the wild-type enzyme) [Cupriavidus necator]; M124A (site-directed mutagenesis, the mutant shows reduced activity compared to the wild-type enzyme) [Cupriavidus necator]; R220A (site-directed mutagenesis, the mutant shows reduced activity compared to the wild-type enzyme) [Cupriavidus necator]; V231A (site-directed mutagenesis, the mutant shows reduced activity compared to the wild-type enzyme) [Cupriavidus necator]
Crystal structure: purified recombinant enzyme in apoform and with bound CoA, hanging drop vapor diffusion method, mixing 0.001 ml of 40 mg/ml protein in 40 mM Tris-HCl, pH 8.0, and 5 mM 2-mercaptoethanol, with 0.001 ml of reservoir solution containing 1.0 M ammonium sulfate, 0.1 M HEPES, pH 7.25, and equilibration against 0.5 ml of reservoir solution, 20°C, 3 days, X-ray diffraction structure determination and analysis at 2.0-2.3 A resolution, molecular replacement method using the structure of Mycobacterium tuberculosis thiolase Mttt0182, PDB ID1ULQ, as a search model, structure modeling [Cupriavidus necator]
Cloning: gene ReH16_B0759, DNA and amino acid sequence determination and analysis, recombinant overexpression of His-tagged enzyme in Escherichia coli strain BL21(DE3) [Cupriavidus necator]
Purification: recombinant His-tagged enzyme from Escherichia coli strain BL21(DE3) to about 95% purity by nickel affinity chromatography and gel filtration [Cupriavidus necator]
Names used: 3-ketoacyl-CoA thiolase [Cupriavidus necator]; 3-ketoacyl-coenzyme A thiolase [Cupriavidus necator]; ACAT [Cupriavidus necator]; KACT [Cupriavidus necator]; ReH16_B0759 [Cupriavidus necator]; type II thiolase [Cupriavidus necator]

Yun, E.J.; Kwak, S.; Kim, S.R.; Park, Y.C.; Jin, Y.S.; Kim, K.H. Production of (S)-3-hydroxybutyrate by metabolically engineered Saccharomyces cerevisiae (2015), J. Biotechnol., 209, 23-30.
Organisms: Saccharomyces cerevisiae, Saccharomyces cerevisiae BY4741
Natural substrates and products: 2 acetyl-CoA -> CoA + acetoacetyl-CoA [Saccharomyces cerevisiae, Saccharomyces cerevisiae BY4741]
Cloning: expressed in Saccharomyces cerevisiae strain D452-2 [Saccharomyces cerevisiae]
Names used: ACCT [Saccharomyces cerevisiae]; acetyl-CoA C-acetyltransferase [Saccharomyces cerevisiae]

Isezaki, N.; Sekiba, A.; Itagaki, S.; Nagayama, K.; Ochiai, H.; Ohmachi, T. Dictyostelium acetoacetyl-CoA thiolase is a dual-localizing enzyme that localizes to peroxisomes, mitochondria and the cytosol (2015), Microbiology, 161, 1471-1484.
Organisms: Dictyostelium discoideum, Dictyostelium discoideum Ax-3
Natural substrates and products: 2 acetyl-CoA -> CoA + acetoacetyl-CoA [Dictyostelium discoideum, Dictyostelium discoideum Ax-3]
Localisation: cytosol [Dictyostelium discoideum]; mitochondrion [Dictyostelium discoideum]; peroxisome [Dictyostelium discoideum]
Subunits: x * 43000, SDS-PAGE [Dictyostelium discoideum]
Molecular weight: 43000 Da (x * 43000, SDS-PAGE) [Dictyostelium discoideum]
Names used: ACAT [Dictyostelium discoideum]; acetoacetyl-CoA thiolase [Dictyostelium discoideum]

Kim, S.; Jang, Y.S.; Ha, S.C.; Ahn, J.W.; Kim, E.J.; Lim, J.H.; Cho, C.; Ryu, Y.S.; Lee, S.K.; Lee, S.Y.; Kim, K.J. Redox-switch regulatory mechanism of thiolase from Clostridium acetobutylicum (2015), Nature Commun., 6, 8410.
Organisms: Clostridium acetobutylicum
Protein: thlA (P45359)
Natural substrates and products: 2 acetyl-CoA -> CoA + acetoacetyl-CoA
Variants: V77Q/N153Y/A286K (the mutant, which is not able to form disulfide bonds, exhibits higher activity than the wild type enzyme)
Subunits: x * 53000, SDS-PAGE
Molecular weight: 53000 Da (x * 53000, SDS-PAGE)
Crystal structure: hanging drop vapor diffusion method, using 100 mM phosphate-citrate pH 4.2, 10% (w/v) polyethylene glycol 3350, 200 mM sodium chloride
Cloning: expressed in Escherichia coli B834 cells
Purification: Ni-NTA agarose column chromatography and HiTrap Q ion exchange column chromatography
Application: biofuel production (the enzyme catalyses the condensation of two acetyl-coenzyme A molecules to form acetoacetyl-CoA in a dedicated pathway towards the biosynthesis of n-butanol, an important solvent and biofuel)
Names used: ThL

Lin, J.; Qu, H.; Chen, G.; He, L.; Xu, Y.; Xie, Z.; Ren, M.; Sun, J.; Li, S.; Chen, W.; Chen, X.; Wang, X.; Li, X.; Liang, C.; Huang, Y.; Yu, X. Clonorchis sinensis acetoacetyl-CoA thiolase: identification and characterization of its potential role in surviving in the bile duct (2015), Parasit. Vectors, 8, 125.
Organisms: Clonorchis sinensis
Protein: CLF_108133 (G7YHN5)
Natural substrates and products: 2 acetyl-CoA -> CoA + acetoacetyl-CoA
Function: physiological function (the enzyme is involved in fatty acid metabolism, for energy or physical requirements to adapt to the host)
Expression: up-regulated (the mRNA level of the enzyme in eggs is higher than those in adult worms and metacercariae. When adult worms are cultured with 0.6 or 6 mM lecithin, the expression level and enzyme activity are up-regulated 2.5 and 4fold, respectively)
Source tissue: egg; subtegumental tissue; vitellarium
Subunits: x * 30000, SDS-PAGE
Molecular weight: 30000 Da (x * 30000, SDS-PAGE)
pH optimum: 7.5
Temperature optimum: 37 °C
Cloning: expressed in Escherichia coli BL21(DE3) cells
Purification: His-Bind purification kit
Names used: ACAT; acetoacetyl-CoA thiolase

Vishwakarma, R.; Rub, R.; Singh, S.; Sonawane, P.; Srivastava, S.; Kumari, U.; Santosh Kumar, R.; Khan, B. Molecular cloning, biochemical characterization, and differential expression of an acetyl-CoA C-acetyltransferase gene (AACT) of Brahmi (Bacopa monniera) (2013), Plant Mol. Biol. Rep., 31, 547-557.
Organisms: Bacopa monnieri
Protein: D9U856
Natural substrates and products: 2 acetyl-CoA <=> CoA + acetoacetyl-CoA
Substrates and products: CoA + acetoacetyl-CoA <=> 2 acetyl-CoA
Metals and ions: Mg2+ (maximal activity at 5 mM); not stimulated by Ni2+, Ca2+ and Zn2+
Inhibitors (-): Mg2+ (inhibitory at concentrations higher than 5 mM)
KM: 0.02067 mM for acetoacetyl-CoA (at pH 8.9 and 25°C); 0.0258 mM for acetyl-CoA (at pH 8.9 and 25°C)
kcat: 3833 s-1 for acetoacetyl-CoA (at pH 8.9 and 25°C)
Specific activity: 0.9 µmol/min/mg (crude enzyme, at pH 8.9 and 25°C); 56 µmol/min/mg (after 62.22fold purification, at pH 8.9 and 25°C)
Source tissue: leaf; petal (highest expression in roots and petals); plant pedicel; root (highest expression in roots and petals); sepal; stem
Subunits: x * 43000, SDS-PAGE; x * 41320, calculated from amino acid sequence
Molecular weight: 41320 Da (x * 41320, calculated from amino acid sequence); 43000 Da (x * 43000, SDS-PAGE)
pI: 6.2 (calculated from amino acid sequence)
Cloning: expressed in Escherichia coli BL21(DE3) cells
Purification: Ni-NTA column chromatography and Superdex 75 gel filtration
Names used: AACT; acetoacetyl-CoA C-acetyltransferase; acetoacetyl-CoA thiolase; thiolase II

Pantazaki, A.; Ioannou, A.; Kyriakidis, D. A thermostable beta-ketothiolase of polyhydroxyalkanoates (PHAs) in Thermus thermophilus Purification and biochemical properties (2005), Mol. Cell. Biochem., 269, 27-36 .
Organisms: Thermus thermophilus
Natural substrates and products: CoA + acetoacetyl-CoA <=> 2 acetyl-CoA (the enzyme of the biosynthetic pathway for polyhydroxyalkanoates)
Substrates and products: 2 acetyl-CoA <=> CoA + acetoacetyl-CoA; CoA + acetoacetyl-CoA <=> 2 acetyl-CoA
Activators (+): Mg2+ (dose-dependent stimulation of the thiolytic reaction)
Inhibitors (-): acetoacetyl CoA (thiolysis reaction shows a substrate inhibition at high concentrations; when one of the substrates (acetoacetyl CoA or CoA) is varied, while the concentrations of the second substrates (CoA or acetoacetyl CoA respectively) remain constant); CoA (thiolysis reaction shows a substrate inhibition at high concentrations; when one of the substrates (acetoacetyl CoA or CoA) is varied, while the concentrations of the second substrates (CoA or acetoacetyl CoA respectively) remain constant); N-ethylmaleimide (1 mM)
KM: 0.011 mM for CoA (pH 8.0, 65°C); 0.027 mM for acetoacetyl-CoA (pH 8.0, 65°C); 0.25 mM for acetyl-CoA (pH 8.0, 65°C)
Specific activity: 1082 µmol/min/mg (pH 8.0, 65°C, cleavage of acetoacetyl CoA)
Function: metabolism (the enzyme of the biosynthetic pathway for polyhydroxyalkanoates)
Subunits: tetramer (4 * 45500, SDS-PAGE)
Molecular weight: 45500 Da (SDS-PAGE); 182000 Da (gel filtration)
pH optimum: 8
Temperature optimum: 65 °C (thiolysis reaction and condensation reaction)
Organic solvents: guanidine-HCl (denaturation of the enzyme with 6 M guanidine hydrochloride at pH 8.0 and renaturation at pH 7.0)
Renaturation: denaturation of the enzyme with 6 M guanidine hydrochloride at pH 8.0 and renaturation at pH 7.0
Names used: beta-ketoacyl-CoA thiolase

Ithayaraja, M.; Janardan, N.; Wierenga, R.; Savithri, H.; Murthy, M. Crystal structure of a thiolase from Escherichia coli at 1.8 A resolution (2016), Acta Crystallogr. F Struct. Biol. Commun., 72, 534-544 .
Organisms: Escherichia coli
Protein: atoB (P76461)
Substrates and products: 2 acetyl-CoA <=> CoA + acetoacetyl-CoA; CoA + acetoacetyl-CoA <=> 2 acetyl-CoA
KM: 0.008 mM for CoA (pH 7.8, 30°C); 0.0176 mM for acetoacetyl-CoA (pH 7.8, 30°C); 0.1386 mM for acetyl-CoA (pH 7.8, 30°C)
kcat: 6.5 s-1 for acetyl-CoA (pH 7.8, 30°C); 220.5 s-1 for acetoacetyl-CoA (pH 7.8, 30°C)
Subunits: tetramer (4 * 40352, calculated from sequence)
Molecular weight: 158000 Da (gel filtration)
Crystal structure: native enzyme at 1.8 A resolution, in complex with acetyl-CoA, at 1.9 A resolution
Names used: AtoB

Zhou, P.; Zhu, Z.; Hidayatullah Khan, M.; Zheng, P.; Teng, M.; Niu, L. Crystal structure of cytoplasmic acetoacetyl-CoA thiolase from Saccharomyces cerevisiae (2018), Acta Crystallogr. F Struct. Biol. Commun., 74, 6-13 .
Organisms: Saccharomyces cerevisiae
Protein: ERG10 (P41338)
Subunits: tetramer (4 * 41729, calculated from sequence)
Molecular weight: 164000 Da (gel filtration)
Crystal structure: structures of apo ERG10 and its Cys91Ala variant, at resolutions of 2.2 and 1.95 A, respectively. ERG10 shares the characteristic thiolase superfamily fold, apart from Ala159 at the entrance to the pantetheine-binding cavity, which appears to be a determinant of the poor binding ability of the substrate
Names used: ERG10

Zhang, Y.; Wei, W.; Fan, J.; Jin, C.; Lu, L.; Fang, W. Aspergillus fumigatus mitochondrial acetyl coenzyme A acetyltransferase as an antifungal target (2020), Appl. Environ. Microbiol., 86, e02986 .
Organisms: Aspergillus fumigatus, Aspergillus fumigatus CEA10
Protein: erg10A (B0XMC1) [Aspergillus fumigatus, Aspergillus fumigatus CEA10]
Substrates and products: 2 acetyl-CoA <=> CoA + acetoacetyl-CoA [Aspergillus fumigatus, Aspergillus fumigatus CEA10]; CoA + acetoacetyl-CoA <=> 2 acetyl-CoA [Aspergillus fumigatus, Aspergillus fumigatus CEA10]; Erg10A is a functional acetyl-CoA acetyltransferase catalyzing both synthetic and degradative reactions [Aspergillus fumigatus, Aspergillus fumigatus CEA10]
KM: 0.026 mM for CoA (pH 8.1, 30°C) [Aspergillus fumigatus]; 0.043 mM for acetoacetyl-CoA (pH 8.1, 30°C) [Aspergillus fumigatus]; 0.232 mM for acetyl-CoA (pH 8.1, 30°C) [Aspergillus fumigatus]
kcat: 3 s-1 for acetoacetyl-CoA (pH 8.1, 30°C) [Aspergillus fumigatus]; 5 s-1 for CoA (pH 8.1, 30°C) [Aspergillus fumigatus]; 7 s-1 for acetyl-CoA (pH 8.1, 30°C) [Aspergillus fumigatus]
Function: physiological function (Erg10A is essential for the survival of Neosartoya fumigata. The reduced expression of Erg10A leads to severe morphological defects and increased susceptibility to oxidative and cell wall stresses) [Aspergillus fumigatus]
Localisation: mitochondrion [Aspergillus fumigatus]
Crystal structure: structure of Erg10A and its complex with CoA, four substitutions within the CoA binding site are different from human orthologues [Aspergillus fumigatus]
Names used: AFUB_000550 [Aspergillus fumigatus]; Erg10A [Aspergillus fumigatus]

Jeon, J.M.; Kim, H.J.; Bhatia, S.K.; Sung, C.; Seo, H.M.; Kim, J.H.; Park, H.Y.; Lee, D.; Brigham, C.J.; Yang, Y.H. Application of acetyl-CoA acetyltransferase (AtoAD) in Escherichia coli to increase 3-hydroxyvalerate fraction in poly(3-hydroxybutyrate-co-3-hydroxyvalerate) (2017), Bioprocess Biosyst. Eng., 40, 781-789 .
Organisms: Escherichia coli
Protein: atoB (P76461)
Application: synthesis (upon overexpression of acetyl-CoA acetyltransferase (genes AtoAD) in an engineered Escherichia coli strain, carrying polyhydroxyalkanoate synthetic genes bktB, phaB, and phaC and with propionate as a cosubstrate, the 3-hydroxyvalerate faction in Polyhydroxyalkanoate increases up to 7.3fold compared to a strain without genes AtoAD expressed in trans (67.9 mol%). Overexpression of AtoAD decreases the amount of acetyl-CoA and increases the propionyl-CoA/acetyl-CoA ratio, ultimately resulting in an increased 3-hydroxyvalerate fraction in polyhydroxyalkanoate. Synthesis of poly(3-hydroxybutanoate-co-3-hydroxyvalerate) containing 57.9 mol% of 3-hydroxyvalerate is achieved by fed-batch fermentation with propionate)

Wang, M.; Wang, D.; Zhang, Q.; Chai, J.; Peng, Y.; Cai, X. Identification and cytochemical immunolocalization of acetyl-CoA acetyltransferase involved in the terpenoid mevalonate pathway in Euphorbia helioscopia laticifers (2017), Bot. Stud., 58, 62 .
Organisms: Euphorbia helioscopia
Protein: A0A0M4F9H9
Localisation: endoplasmic reticulum (enzyme mainly distributes in the endoplasmic reticulum, vacuoles originated from endoplasmic reticulum and cytosol aound vacuoles originated from endoplasmic reticulum); vacuole (enzyme mainly distributes in the endoplasmic reticulum, vacuoles originated from endoplasmic reticulum and cytosol aound vacuoles originated from endoplasmic reticulum)
Source tissue: laticifer; leaf (no significant difference in expression among roots, stems and leaves); root (no significant difference in expression among roots, stems and leaves); stem (no significant difference in expression among roots, stems and leaves)
Subunits: x * 43000, SDS-PAGE, recombinant protein, x * 42610, calculated from sequence
pI: 8.7 (calculated from sequence)
Names used: AACT

Chen, Q.; Yan, J.; Meng, X.; Xu, F.; Zhang, W.; Liao, Y.; Qu, J. Molecular cloning, characterization, and functional analysis of acetyl-CoA C-acetyltransferase and mevalonate kinase genes involved in terpene trilactone biosynthesis from Ginkgo biloba (2017), Molecules, 22, 74 .
Organisms: Ginkgo biloba
Protein: A0A1S6KJS1
Function: physiological function (expression in Saccharomyces cerevisiae complements a yeast Erg10knockout mutant)
Expression: up-regulated (expression is induced in presence of methyl jasmonate and salicylic acid)
Source tissue: flower (male flower and leaf, second highest expression level); fruit (highest expression level); leaf (and male flower, second highest expression level); expression is found in all tissues

Nakao, N.; Kaneda, H.; Tsushima, N.; Tanaka, M. Characterization of primary structure and post-hatching increase in chicken cytosolic acetoacetyl-coA thiolase in the liver (2016), Poult. Sci., 95, 1406-1410 .
Organisms: Gallus gallus
Protein: F1NT20
Localisation: cytosol
Source tissue: adrenal gland (higher expression levels in the liver, kidney, adrenal gland and ovary); jejunum; kidney (higher expression levels in the liver, kidney, adrenal gland and ovary); liver (higher expression levels in the liver, kidney, adrenal gland and ovary. mRNA levels in the liver rapidly increase after hatching, with a maximum on d 5 posthatching, after which they gradually decreased to adult levels); immunoreactive protein is detected in all the tissues; ovary (higher expression levels in the liver, kidney, adrenal gland and ovary)
Subunits: x * 41000, SDS-PAGE
Names used: ACAT2

Voegeli, B.; Engilberge, S.; Girard, E.; Riobe, F.; Maury, O.; Erb, T.J.; Shima, S.; Wagner, T. Archaeal acetoacetyl-CoA thiolase/HMG-CoA synthase complex channels the intermediate via a fused CoA-binding site (2018), Proc. Natl. Acad. Sci. USA, 115, 3380-3385 .
Organisms: Methanothermococcus thermolithotrophicus, Methanothermococcus thermolithotrophicus DSM 2095
Protein: A0A384E138 [Methanothermococcus thermolithotrophicus, Methanothermococcus thermolithotrophicus DSM 2095]
Natural substrates and products: 2 acetyl-CoA -> CoA + acetoacetyl-CoA (the enzyme catalyzes a reaction in the mevalonate pathway) [Methanothermococcus thermolithotrophicus, Methanothermococcus thermolithotrophicus DSM 2095]
Substrates and products: 2 acetyl-CoA -> CoA + acetoacetyl-CoA [Methanothermococcus thermolithotrophicus, Methanothermococcus thermolithotrophicus DSM 2095]
Function: metabolism (the enzyme catalyzes a reaction in the mevalonate pathway. Mevalonate is a building block of archaeal lipids. Three enzymes are involved in its biosynthesis: acetoacetyl-CoA thiolase (thiolase), 3-hydroxy-3-methylglutaryl (HMG)-CoA synthase (HMGCS), and HMG-CoA reductase. The thiolase reaction is highly endergonic. In the thiolase/HMGCS complex, the endergonic thiolase reaction is directly coupled to the exergonic 3-hydroxy-3-methylglutaryl (HMG)-CoA synthase reaction. A third protein spatially connects both enzymes. The two enzymes share the same substrate-binding site. Genomic information indicates that the presence of a thiolase/HMGCS complex is common in most of archaea and many bacteria) [Methanothermococcus thermolithotrophicus]
Molecular weight: 41900 Da (mass spectrometric sequencing) [Methanothermococcus thermolithotrophicus]
Crystal structure: acetoacetyl-CoA thiolase and 3-hydroxy-3-methylglutaryl -CoA synthase HMGCS form a complex. HMGCS catalyzes the second reaction in the mevalonate pathway. The 380-kDa crystal structure reveals that both enzymes are held together by a third protein (DUF35) with so-far-unknown function. The active-site clefts of thiolase and HMGCS form a fused CoA-binding site, which allows for efficient coupling of the endergonic thiolase reaction with the exergonic HMGCS reaction. The thiolase/HMGCS complex alone is able to convert acetyl-CoA to HMG-CoA. The tripartite complex is found in almost all archaeal genomes and in some bacterial ones [Methanothermococcus thermolithotrophicus]; sitting drop method, 18-20°C. The crystal structure of the native complex revealed a unique, shared CoA-binding site formed by both the acetoacetyl-CoA thiolase and 3-hydroxy-3-methylglutaryl (HMG)-CoA synthase subunits thiolases (thiolases). A small scaffold protein connects the two enzymes [Methanothermococcus thermolithotrophicus]
Names used: acetoacetyl-CoA thiolase [Methanothermococcus thermolithotrophicus]

Wang, X.; Wang, S.; Xu, X.; Sun, J.; Ma, Y.; Liu, Z.; Sun, T.; Zou, L. Molecular cloning, characterization, and heterologous expression of an acetyl-CoA acetyl transferase gene from Sanghuangporus baumii (2020), Protein Expr. Purif., 170, 105592 .
Organisms: Sanghuangporus baumii
Source tissue: mycelium (expression of AACT in primordia (2.4fold) 33 and 15 d mycelia (2.3 fold) is significantly higher than in 9 d mycelia); primordium (expression of AACT in primordia (2.4fold) 33 and 15 d mycelia (2.3 fold) is significantly higher than in 9 d mycelia)
Subunits: x * 43400 calculated from sequence
pI: 9 (calculated from sequence)
Cloning: expression in Escherichia coli